(R)-carnitine + (9Z)-octadecenoyl-CoA = O-(9Z)-octadecenoyl-(R)-carnitine + CoA
Rhea reaction RHEA:44856

Left side:
- (R)-carnitine: CHEBI:16347; formula C7H15NO3, charge 0; SMILES C[N+](C)(C)C[C@H](O)CC(=O)[O-]
- (9Z)-octadecenoyl-CoA [oleoyl-CoA(4−)]: CHEBI:57387; formula C39H64N7O17P3S, charge -4; SMILES CCCCCCCC/C=C\CCCCCCCC(=O)SCCNC(=O)CCNC(=O)[C@H](O)C(C)(C)COP(=O)([O-])OP(=O)([O-])OC[C@H]1O[C@@H](n2cnc3c(N)ncnc32)[C@H](O)[C@@H]1OP(=O)([O-])[O-]
Right side:
- O-(9Z)-octadecenoyl-(R)-carnitine [(R)-oleoylcarnitine]: CHEBI:84651; formula C25H47NO4, charge 0; SMILES CCCCCCCC/C=C\CCCCCCCC(=O)O[C@H](CC(=O)[O-])C[N+](C)(C)C
- CoA [coenzyme A(4−)]: CHEBI:57287; formula C21H32N7O16P3S, charge -4; SMILES CC(C)(COP(=O)([O-])OP(=O)([O-])OC[C@H]1O[C@@H](n2cnc3c(N)ncnc32)[C@H](O)[C@@H]1OP(=O)([O-])[O-])[C@@H](O)C(=O)NCCC(=O)NCCS
Reaction SMILES (left to right): C[N+](C)(C)C[C@H](O)CC(=O)[O-].CCCCCCCC/C=C\CCCCCCCC(=O)SCCNC(=O)CCNC(=O)[C@H](O)C(C)(C)COP(=O)([O-])OP(=O)([O-])OC[C@H]1O[C@@H](N2C=NC3=C2N=CN=C3N)[C@H](O)[C@@H]1OP(=O)([O-])[O-]>>CCCCCCCC/C=C\CCCCCCCC(=O)O[C@H](CC(=O)[O-])C[N+](C)(C)C.CC(C)(COP(=O)([O-])OP(=O)([O-])OC[C@H]1O[C@@H](N2C=NC3=C2N=CN=C3N)[C@H](O)[C@@H]1OP(=O)([O-])[O-])[C@@H](O)C(=O)NCCC(=O)NCCS
Status: approved, chemically balanced.
Specific form of: (R)-carnitine + an acyl-CoA = an O-acyl-(R)-carnitine + CoA (RHEA:45068); a fatty acyl-CoA + (R)-carnitine = a fatty acyl-L-carnitine + CoA (RHEA:78751)

Enzymes curated in Swiss-Prot (8 proteins, 8 organisms):
- Homo sapiens (Human): CPT2, Carnitine O-palmitoyltransferase 2, mitochondrial (P23786; experimental; PMID:20538056)
- Bos taurus (Bovine): CPT2, Carnitine O-palmitoyltransferase 2, mitochondrial (Q2KJB7; by similarity)
- Danio rerio (Zebrafish) (Brachydanio rerio): cpt2, Carnitine O-palmitoyltransferase 2, mitochondrial (Q5U3U3; by similarity)
- Macaca fascicularis (Crab-eating macaque) (Cynomolgus monkey): CPT2, Carnitine O-palmitoyltransferase 2, mitochondrial (Q60HG9; by similarity)
- Mus musculus (Mouse): Cpt2, Carnitine O-palmitoyltransferase 2, mitochondrial (P52825; by similarity)
- Rattus norvegicus (Rat): Cpt2, Carnitine O-palmitoyltransferase 2, mitochondrial (P18886; by similarity)
- Xenopus laevis (African clawed frog): cpt2, Carnitine O-palmitoyltransferase 2, mitochondrial (Q7ZXE1; by similarity)
- Xenopus tropicalis (Western clawed frog) (Silurana tropicalis): cpt2, Carnitine O-palmitoyltransferase 2, mitochondrial (Q6P4X5; by similarity)

Literature: PMID:20538056
